itgb3b (ZFIN:ZDB-GENE-071207-2)
GO-CAM causal activity model. Organism: Danio rerio.

Annotated activities:
- itgb3b has protein binding [physical interaction: PMID 17626277]
Other statements:
- itgb3b (part of integrin complex) [direct assay: PMID 17626277]